MNXR134005: reaction in the MetaNetX namespace

Reaction: N-Succinyl-D-tyrosine = N-Succinyl-L-tyrosine
Not balanced or not checked.
EC numbers: 5.1.1

The same reaction in each source database:
- SABIO-RK 9794: N-Succinyl-L-tyrosine = N-Succinyl-D-tyrosine
